# SLC4A11
Organism: Homo sapiens

Complexes listed under this subunit:
SLC4A11 x2 [PDB; PDB:7x1j, PDB:7x1h, PDB:7x1g, PDB:7x1i]